ZNHIT3 (zinc finger HIT-type containing 3)
Homo sapiens, CollecTRI2

Regulator class: candidate transcription cofactor
Content: signed links from curated resources and from text mining of abstracts (ExTRI2); counts in brackets are statements of an increase or a decrease

Activated targets (1):
- HNF4A (hepatocyte nuclear factor 4 alpha): ExTRI2; PMID 11916906

Targets with no sign in the literature, given a positive sign by the database's default rules (1):
- NUFIP1 (nuclear FMR1 interacting protein 1): ExTRI2; PMID 25170085
